superpathway of atrazine degradation

Organisms with evidence: Nocardioides sp. C190, Pseudomonas sp. ADP, Paenarthrobacter aurescens TC1, Paracidovorax citrulli, Rhizobium johnstonii 3841, Saccharomyces cerevisiae, Mycosarcoma maydis
Source: MetaCyc
The source copy stores no step order; order and directions below are inferred from shared metabolites.

Reaction steps:
1. atrazine + H2O => H+ + hydroxyatrazine + chloride (EC 3.8.1.8; 3.8.1.8-RXN)
   enzyme: triazine hydrolase [Nocardioides sp. C190], encoded by trzN (Q8VS01); inhibited by Zn2+, Co2+
   enzyme: atrazine chlorohydrolase [Pseudomonas sp. ADP], encoded by atzA (P72156); activated by Co2+, Fe2+
   enzyme: triazine hydrolase [Arthrobacter aurescens], encoded by trzN (A1RCJ9); cofactors: Zn2+
2. H+ + hydroxyatrazine + H2O => N-isopropylammelide + ethylamine (EC 3.5.4.43; R122-RXN)
   enzyme: hydroxyatrazine ethylaminohydrolase [Pseudomonas sp. ADP], encoded by atzB (P95442); cofactors: Zn2+
3. H+ + N-isopropylammelide + H2O => cyanuric acid + isopropylamine (EC 3.5.4.42; R123-RXN)
   enzyme: N-isopropylammelide isopropylaminohydrolase [Pseudomonas sp. ADP], encoded by atzC (O52063); cofactors: Zn2+; inhibited by 5-azacytosine (competitive)
4. cyanuric acid + H2O => 1-carboxybiuret + H+ (EC 3.5.2.15; RXN-20062)
   enzyme: cyanuric acid amidohydrolase [Acidovorax citrulli], encoded by trzD (P0A3V5); inhibited by Zn2+, barbiturate (competitive)
   enzyme: cyanuric acid amidohydrolase [Rhizobium leguminosarum], encoded by atzD (pRL100353)
   enzyme: cyanuric acid amidohydrolase [Pseudomonas sp. ADP], encoded by atzD (AOX63_31675); inhibited by barbiturate (competitive)
5. 1-carboxybiuret + H+ => biuret + CO2 (RXN-20066; spontaneous)
6. biuret + H2O => urea-1-carboxylate + ammonium (EC 3.5.1.84; RXN-8930)
   enzyme: biuret amidohydrolase, gene not recorded
   enzyme: biuret amidohydrolase [Rhizobium leguminosarum], encoded by biuH (pRL100352); inhibited by iodoacetamide, N-ethylmaleimide
7. urea-1-carboxylate + H2O => 2 carbamate + H+ (RXN-20065)
   enzyme: allophanate hydrolase [Pseudomonas sp. ADP], encoded by atzF (Q936X2)
   enzyme: allophanate hydrolase [Rhizobium leguminosarum], encoded by atzF (Q1M8E8)
   enzyme: allophanate hydrolase [Saccharomyces cerevisiae], encoded by DUR1,2 (YBR208C)
8. carbamate + 2 H+ => CO2 + ammonium (EC 4.2.1.104; RXN0-5222; spontaneous)
   enzyme: cyanase [Ustilago maydis], encoded by cyn1 (UMAG_11378)

Genes (10): trzN, atzA, atzB, atzC, trzD, atzD, biuH, atzF, DUR1,2, cyn1

Identifier: PWY-5724
Synonyms: s-triazine degradation
Pathway class: Atrazine Degradation
Sub-pathways: atrazine degradation I (aerobic); cyanuric acid degradation II
Expected taxonomic range: Bacteria
Key reactions: triazine hydrolase
